Target: GAGE12G
Organism: Homo sapiens
Identifier: P0CL81
Protein name: G antigen 12G

Regulation collected from pathway and interaction resources:
1. Binding partners, no direction known: GMCL1 [HuRI, Lit-BM-17; PMID 23029259]

Intercellular roles and location: intracellular